Organism: Enterobacter sp. (strain 638)

Sub-pathway: CDP-diacylglycerol from sn-glycerol 3-phosphate
Step 1 of 3: Glycerol-3-phosphate acyltransferase, gene plsB (Ent638_0245), UniProt A4W5F4, EC 2.3.1.15
  sn-glycerol 3-phosphate + an acyl-CoA = a 1-acyl-sn-glycero-3-phosphate + CoA [RHEA:15325]
  Location: Cell inner membrane; Peripheral membrane protein; Cytoplasmic side
  Evidence for the pathway: by sequence model

Pathway: CDP-diacylglycerol biosynthesis (phospholipid metabolism) in Enterobacter sp. (strain 638).
